Automatic matches of the figure's words to Homo sapiens gene names (unchecked): RUNX2, MAPK3, MAPK1, BMP2

Caption: Apocynin improves vascular calcification induced by Ang II. VSMCs switching from a contractile to an osteogenic phenotype, a crucial process of vascular calcification, are suppressed by apocynin through inhibiting ERK1/2 signaling pathway.
Paper: Apocynin attenuates angiotensin II-induced vascular smooth muscle cells osteogenic switching via suppressing extracellular signal-regulated kinase 1/2. Weijing Feng, et al. Oncotarget. 2016 Dec 13;7(50):83588-83600. PMC5347790, Figure 8
Pathway figure: Apocynin attenuates angiotensin II-induced vascular smooth muscle cells osteogenic switching via suppressing extracellular signal-regulated kinase 1/2
